Olfr311 (MGI:MGI:3030145)
GO-CAM causal activity model. Organism: Mus musculus.

Annotated activities:
- Or9e1 acts causally upstream of or within G protein-coupled receptor signaling pathway [PMID 14611657]
- Or9e1 acts causally upstream of or within sensory perception of smell [PMID 14611657]
- Or9e1 has olfactory receptor activity [PMID 14611657]
Other statements:
- Or9e1 (located in membrane) [PMID 14611657]